THOC2: innate immunity interactions
Curated in InnateDB. Organism: Homo sapiens.

- EED interacts with THOC2 (physical association). anti bait coimmunoprecipitation, epithelial cell, prostate gland, PMID 24457600; affinity chromatography technology, PMID 24457600
- RNF2 interacts with THOC2 (physical association). anti bait coimmunoprecipitation, epithelial cell, prostate gland, PMID 24457600; affinity chromatography technology, PMID 24457600
- SUZ12 interacts with THOC2 (physical association). anti bait coimmunoprecipitation, epithelial cell, prostate gland, PMID 24457600; affinity chromatography technology, PMID 24457600
- Ubiquitination reaction involving THOC2 and UBB (ubiquitination reaction). ubiquitinase assay, T cell, T-lymphocyte cell line, PMID 24816145